Text mining of the figure suggests these Homo sapiens genes: CYLD, USP18, USP20, USP44, USP13, USP22, USP49, OTUB2, CGAS, IRF3, TBK1, MAVS, IRF7, OTUD3, OTUD4, UCHL3, TYK2, IFNAR2
Text mining of the figure suggests these Mus musculus genes: Cyld, Usp18, Usp20, Usp44, Usp13, Usp22, Usp49, Otub2, Usp25, Usp14, Usp27x, Usp29, Cgas, Irf3, Usp3, Usp21, Usp15, Usp4, Tbk1, Mavs, Irf7, Otud3, Otud4, Uchl3, Tyk2, Ifnar2, Usp7, Usp39

Caption: Overview of DUBs that modulate the virus-induced IFN-I production signaling (A) and the IFNAR-mediated downstream signaling transduction pathway (B). The green arrows and red lines respectively indicate the positive and negative regulatory roles of each DUB involved.
Paper: An Integrated View of Deubiquitinating Enzymes Involved in Type I Interferon Signaling, Host Defense and Antiviral Activities. Guanghui Qian, et al. Front Immunol. 2021;12:742542. PMC8542838, F3
Pathway figure: An Integrated View of Deubiquitinating Enzymes Involved in Type I Interferon Signaling, Host Defense and Antiviral Activities
